Gene set: LEE_TF_GFP-MARKER_ROOT_UP
Species: Arabidopsis thaliana
Database: PlantGSEA
Description: Up-regulated genes of top expression level in analysis of transcription factor (TF) by using GFP marker in root microarray (Table S3 PubmedID:16581911)
Collection: Literature

Genes (61):
- AGL12 (AGAMOUS-like 12)
- AGL21 (AGAMOUS-like 21)
- AT1G14580 (C2H2-like zinc finger protein)
- AT1G36060 (Integrase-type DNA-binding superfamily protein)
- AT1G44830 (Integrase-type DNA-binding superfamily protein)
- AT1G77200 (Integrase-type DNA-binding superfamily protein)
- AT2G28810 (Dof-type zinc finger DNA-binding family protein)
- AT2G37950 (RING/FYVE/PHD zinc finger superfamily protein)
- AT3G05150 (Major facilitator superfamily protein)
- AT3G43430 (RING/U-box superfamily protein)
- AT4G00940 (Dof-type zinc finger DNA-binding family protein)
- AT4G05170 (basic helix-loop-helix (bHLH) DNA-binding superfamily protein)
- AT4G28140 (Integrase-type DNA-binding superfamily protein)
- AT4G28890 (RING/U-box superfamily protein)
- AT5G43040 (Cysteine/Histidine-rich C1 domain family protein)
- AT5G61890 (Integrase-type DNA-binding superfamily protein)
- ATHB-15 (Homeobox-leucine zipper family protein / lipid-binding START domain-containing protein)
- B70 (basic helix-loop-helix (bHLH) DNA-binding superfamily protein)
- BHLH32 (basic helix-loop-helix 32)
- bZIP5 (basic leucine-zipper 5)
- bZIP6 (basic leucine-zipper 6)
- BZIP9 (basic leucine zipper 9)
- CPC (Homeodomain-like superfamily protein)
- DAG1 (Dof-type zinc finger DNA-binding family protein)
- DOF2.4 (DNA binding with one finger 2.4)
- ERD6 (Major facilitator superfamily protein)
- GATA20 (GATA transcription factor 20)
- GL2 (HD-ZIP IV family of homeobox-leucine zipper protein with lipid-binding START domain-containing protein)
- HB-3
- HB-8 (homeobox-leucine zipper protein ATHB-8)
- HB40 (homeobox protein 40)
- HDG7 (homeodomain GLABROUS 7)
- IDD14 (indeterminate(ID)-domain 14)
- LRL3 (LJRHL1-like 3)
- MYB122 (myb domain protein 122)
- MYB23 (myb domain protein 23)
- MYB46 (myb domain protein 46)
- MYB56 (myb domain protein 56)
- MYB66 (myb domain protein 66)
- MYB68 (myb domain protein 68)
- NAC076 (NAC domain containing protein 76)
- NAC3 (NAC domain containing protein 3)
- NAP (NAC-like, activated by AP3/PI)
- OBP2 (Dof-type zinc finger DNA-binding family protein)
- PAN (bZIP transcription factor family protein)
- PERK14 (Protein kinase superfamily protein)
- PHB (Homeobox-leucine zipper family protein / lipid-binding START domain-containing protein)
- PHV (Homeobox-leucine zipper family protein / lipid-binding START domain-containing protein)
- PI (K-box region and MADS-box transcription factor family protein)
- RAP2.11 (uncharacterized protein)
- RAP2.7 (uncharacterized protein)
- RD26 (NAC (No Apical Meristem) domain transcriptional regulator superfamily protein)
- REV (Homeobox-leucine zipper family protein / lipid-binding START domain-containing protein)
- RR5 (response regulator 5)
- TMO6 (TARGET OF MONOPTEROS 6)
- TTG2 (WRKY family transcription factor family protein)
- VIP1 (VIRE2-interacting protein 1)
- VND7 (vascular related NAC-domain protein 7)
- WIP4 (WIP domain protein 4)
- WRKY14 (WRKY DNA-binding protein 14)
- WRKY66 (WRKY DNA-binding protein 66)
